Peptidoglycan biosynthesis in Nitratiruptor sp. (strain SB155-2)

Class: Cell wall biogenesis

Member: D-alanine--D-alanine ligase, gene ddl (NIS_1097), UniProt A6Q3Z7, EC 6.3.2.4
  2 D-alanine + ATP = D-alanyl-D-alanine + ADP + phosphate + H(+) [RHEA:11224]
  Cofactors: Mg(2+), Mn(2+)
  Location: Cytoplasm
  Evidence for the pathway: by sequence model
Member: Phospho-N-acetylmuramoyl-pentapeptide-transferase, gene mraY (NIS_0312), UniProt A6Q1R7, EC 2.7.8.13
  UDP-N-acetyl-alpha-D-muramoyl-L-alanyl-gamma-D-glutamyl-meso-2,6-diaminopimeloyl-D-alanyl-D-alanine + di-trans,octa-cis-undecaprenyl phosphate = di-trans,octa-cis-undecaprenyl diphospho-N-acetyl-alpha-D-muramoyl-L-alanyl-D-glutamyl-meso-2,6-diaminopimeloyl-D-alanyl-D-alanine + UMP [RHEA:28386]
  Cofactors: Mg(2+)
  Location: Cell inner membrane; Multi-pass membrane protein
  Evidence for the pathway: by sequence model
Member: UDP-N-acetylglucosamine 1-carboxyvinyltransferase, gene murA (NIS_0957), UniProt A6Q3K8, EC 2.5.1.7
  phosphoenolpyruvate + UDP-N-acetyl-alpha-D-glucosamine = UDP-N-acetyl-3-O-(1-carboxyvinyl)-alpha-D-glucosamine + phosphate [RHEA:18681]
  Location: Cytoplasm
  Evidence for the pathway: by sequence model
Member: UDP-N-acetylglucosamine--N-acetylmuramyl-(pentapeptide) pyrophosphoryl-undecaprenol N-acetylglucosamine transferase, gene murG (NIS_1531), UniProt A6Q579, EC 2.4.1.227
  di-trans,octa-cis-undecaprenyl diphospho-N-acetyl-alpha-D-muramoyl-L-alanyl-D-glutamyl-meso-2,6-diaminopimeloyl-D-alanyl-D-alanine + UDP-N-acetyl-alpha-D-glucosamine = di-trans,octa-cis-undecaprenyl diphospho-[N-acetyl-alpha-D-glucosaminyl-(1->4)]-N-acetyl-alpha-D-muramoyl-L-alanyl-D-glutamyl-meso-2,6-diaminopimeloyl-D-alanyl-D-alanine + UDP + H(+) [RHEA:31227]
  Location: Cell inner membrane; Peripheral membrane protein; Cytoplasmic side
  Function: Cell wall formation. Catalyzes the transfer of a GlcNAc subunit on undecaprenyl-pyrophosphoryl-MurNAc-pentapeptide (lipid intermediate I) to form undecaprenyl-pyrophosphoryl-MurNAc-(pentapeptide)GlcNAc (lipid intermediate II).
  Evidence for the pathway: by sequence model
Member: Glutamate racemase, gene murI (NIS_1456), UniProt A6Q504, EC 5.1.1.3
  L-glutamate = D-glutamate [RHEA:12813]
  Function: Provides the (R)-glutamate required for cell wall biosynthesis.
  Evidence for the pathway: by sequence model
